Model illustrating the putative mechanism by which PUUP potentiates CAS activity
Puupehenone, a Marine-Sponge-Derived Sesquiterpene Quinone, Potentiates the Antifungal Drug Caspofungin by Disrupting Hsp90 Activity and the Cell Wall Integrity Pathway. Siddharth K. Tripathi, et al. mSphere. 2020 Jan-Feb;5(1):e00818-19. PMC6952202, F6

Model illustrating the putative mechanism by which PUUP potentiates CAS activity. The CWI pathway is initiated when cell wall (CW) damage caused by CAS is sensed by cell surface sensors in the plasma membrane (PM). The CW stress signal is relayed to the nucleus through a MAP kinase cascade, and the induction of CW-related genes leads to cell wall repair. PUUP interferes with Hsp90 function, resulting in the disruption of Slt2 activation. This in turn prevents the activation of Rlm1 and inhibits the induction of genes required for CW repair and maintenance.

Candidate Homo sapiens genes, from OCR of the figure and alias matching: MID2, MT1A, PRKCH, HSP90AA1, RIMS1
